Caption: The red part indicates the pathway involved in PDAP biosynthesis.
Paper: Systematic unravelling of the biosynthesis of poly (L-diaminopropionic acid) in Streptomyces albulus PD-1. Zhaoxian Xu, et al. Sci Rep. 2015;5:17400. PMC4668381, F7
Pathway figure: Systematic unravelling of the biosynthesis of poly (L-diaminopropionic acid) in Streptomyces albulus PD-1
